Pathway figure: Enrichment of altered m6A-tagged transcripts in the major signaling pathways
Paper: The Alteration of M6A-Tagged Transcript Profiles in the Retina of Rats After Traumatic Optic Neuropathy. Xiaolin Qu, et al. Front Genet. 2021;12:628841. PMC7920991, F5

Caption: Enrichment of altered m6A-tagged transcripts in the major signaling pathways. (A) Enrichment of m6A-tagged transcripts in mitogen-activated protein kinase (MAPK) signaling pathways, m6A peaks in the genes highlighted with orange are up-regulated. (B) Enrichment of m6A-tagged transcripts in nuclear factor kappa-B (NF-κB) signaling pathwaysm6A peaks in the genes highlighted with orange are up-regulated. (C) Enrichment of m6A-tagged transcripts in protein processing in endoplasmic reticulum pathway, m6A peaks in the genes highlighted with yellow are down-regulated. (D) Enrichment of m6A-tagged transcripts in spliceosome pathway, m6A peaks in the genes highlighted with yellow are down-regulated.
